# Neuromyelitis optica
KEGG disease H01491
Also called: Devic disease
Category: Immune system disease

Neuromyelitis optica (NMO), also known as Devic's disease is an inflammatory demyelinating disease that selectively affects optic nerves and spinal cord. The etiology of NMO is unknown but it is believed to be an autoimmune disorder triggered by an environmental factor, possibly an infection, in genetically susceptible individuals. The principal effector in NMO is the self-reactive, complement-activating anti-AQP4 antibody. AQP4 water channel is a component of the dystroglycan protein complex located in astrocytic foot processes at the blood-brain barrier. Anti-AQP4 antibody is sensitive and highly specific serum markers of autoimmune NMO. For many decades, NMO was considered to be a subtype of multiple sclerosis (MS), but prognosis and optimal treatments differ. Corticosteroids and plasma exchange (PLEX) are the most commonly used therapeutic modalities in acute settings. Corticosteroids exert global immunosuppressive and anti-inflammatory effects, whereas PLEX removes antibodies, complement, and cytokines from the blood. Besides, immunosuppressant agents interfering with the function of T and B cells have been shown to prevent disease relapses and reduce neurological disability in NMO.

Pathways:
  Vasopressin-regulated water reabsorption (hsa04962)
  Bile secretion (hsa04976)

Drugs:
  Satralizumab (anti-AQP4 antibody positive)
  Inebilizumab (AQP4 antibody positive)
  Eculizumab (anti-AQP4 antibody positive)

Classification:
  Human diseases in ICD-11 classification > 08 Diseases of the nervous system > Multiple sclerosis or other white matter disorders > 8A43  Neuromyelitis optica

Comment:
  Autoantigen: AQP4 [HSA:361]
  See also H01490 Multiple sclerosis.

Cross-references:
  ICD-11: 8A43
  MeSH: D009471

References:
  Jasiak-Zatonska M et al. The Immunology of Neuromyelitis Optica-Current Knowledge, Clinical Implications, Controversies and Future Perspectives. Int J Mol Sci 17:273 (2016) doi:10.3390/ijms17030273
  Jarius S and Wildemann B. AQP4 antibodies in neuromyelitis optica: diagnostic and pathogenetic relevance. Nat Rev Neurol 6:383-92 (2010) PMID:20639914 [marker]
  Lennon VA et al. IgG marker of optic-spinal multiple sclerosis binds to the aquaporin-4 water channel. J Exp Med 202:473-7 (2005) PMID:16087714 [marker]
